Pathway figure: Summary of changes related to insulin-autophagy pathway observed in Parkinson’s Disease
Paper: Insulin and Autophagy in Neurodegeneration. Natália Prudente de Mello, et al. Front Neurosci. 2019;13:491. PMC6558407, FIGURE 4

Caption: Summary of changes related to insulin-autophagy pathway observed in Parkinson’s Disease. (A) In Parkinson’s disease, a decrease in PI3K-AKT-mTOR signaling is observed, which leads to GSK3β activation. GSK3β hyperphosphorylates tau protein leading to neurofibrillary tangles deposition. mTORC1 complex is inactive which causes autophagy to become activated. Otherwise, high levels of α-Synuclein (αSyn) impair the autophagic process together with increased mitochondrial reactive oxygen species (ROS). ROS leads to abnormal permeabilization of lysosomal membranes, thereby causing lysosomal depletion and the accumulation of autophagosomes, resulting in inefficient autophagy. As a result of an incomplete αSyn autophagic degradation, a new reactive specie called pαSyn∗ is generated inside autophagosomes and when released in cytosol it associates with mitochondrion being highly mitotoxic. Damaged mitochondrion is indicated by dashed line. (B) Some pharmacological and non-pharmacological strategies that act in PI3K-AKT-mTOR-autophagy signaling are presented. Exenatide-treated patients have a sustained increase in IRS-1 phosphorylation levels, total AKT and pAKT as well as increased levels of mTOR, reverting the impaired signaling observed in PD pathophysiology. Rapamycin, which specifically blocks mTORC1 activity, was able to decrease oxidative stress and mitochondrial injury in animal models, whereas physical exercise is associated with an increase in autophagy and a decrease in both αSyn aggregates and dopaminergic neuronal loss.
